PAFAH1B3 (Homo sapiens): relations recorded in Recon X
Pathway Commons derived these pairs by rule from the database's reactions. Any PMIDs belong to those reactions, and may not test the pair.

PAFAH1B3 catalyses a step that precedes the step catalysed by AACS [PMID 7669037, 8028668, 8955149, 10843999, 12623130]; ACSS2 [PMID 7669037, 8028668, 8955149, 10843999, 12623130]; ACY1 [PMID 7669037, 8028668, 8955149, 9518469]; ACY3 [PMID 7669037, 8028668, 8252036, 8955149, 10837925]; SLC7A9 [PMID 7669037, 8028668, 8955149, 12739169].
PAFAH1B3 controls consumption of 2-acetyl-1-alkyl-sn-glycero-3-phosphocholine [PMID 7669037, 8028668, 8955149].
PAFAH1B3 controls production of 1-alkyl-sn-glycero-3-phosphocholine [PMID 7669037, 8028668, 8955149]; acetate [PMID 7669037, 8028668, 8955149].
PAFAH1B3 is in a complex with PAFAH1B1; PAFAH1B2.